HBO1-5.1 histone acetyltransferase complex
Organism: Homo sapiens
Complex Portal accession: CPX-721
Also called: ING5:KIAA1807:KAT7:MEAF6 complex; ING5:PHF17:KAT7:MEAF6 complex; ING5:JADE1:HBO1:MEAF6complex; ING5:JADE1:HBOa:MEAF6 complex; ING5:JADE1:MYST2:MEAF6 complex; ING5:JADE1:KAT7:C1orf149 complex; ING5:JADE1:KAT7:CENP-28 complex; ING5:JADE1:KAT7:EAF6 complex

Regulates chromatin modification and structure via histone acetylation. The HBO1 complex is a histone H4-specific acetyltransferase which targets H4K5/8/12 on chromatin and appears to be responsible for the bulk of histone H4 acetylation in vivo. It may also have a reduced activity toward histone H3. The p53 pathway appears to be a main target of the complex, at least in part through direct transcription regulation at the initiation site of p21/CDKN1A. HBO1 complexes containing the ING5 subunit play an essential role in DNA replication.

Properties: The JADE1 subunit acts as a scaffold protein for this complex and has two PHD-type zinc fingers which direct the acetylation of the H4 tail. There is no direct interaction between KAT7 and ING5. Both subunits are bound to JADE1 that acts as a bridge to connect them. MEAF6 binds JADE1, but requires the presence of ING5. The ING5 subunit has a PHD-type zinc finger that mediates binding to histone H3 methylated at lysine 4 (H3K4me3), which appears to stimulate the activity of this complex.

Gene Ontology: histone acetyltransferase activity (H4-K12 specific) (GO:0043997); histone acetyltransferase activity (H4-K8 specific) (GO:0043996); histone acetyltransferase activity (H4-K5 specific) (GO:0043995); regulation of DNA biosynthetic process (GO:2000278); regulation of DNA replication (GO:0006275); H3 histone acetyltransferase activity (GO:0010484); nucleoplasm (GO:0005654); histone acetyltransferase complex (GO:0000123); regulation of cell cycle (GO:0051726); regulation of cell growth (GO:0001558); DNA binding (GO:0003677); core promoter sequence-specific DNA binding (GO:0001046); regulation of transcription, DNA-templated (GO:0006355)

Components:
- zinc(2+) (CHEBI:29105)
- KAT7 (Histone acetyltransferase KAT7, UniProt O95251)
- JADE1 (Protein Jade-1, UniProt Q6IE81)
- ING5 (Inhibitor of growth protein 5, UniProt Q8WYH8)
- MEAF6 (Chromatin modification-related protein MEAF6, UniProt Q9HAF1)

EC: 2.3.1.48
Rhea reactions: RHEA:21992
Reactome: R-HSA-3321873
hu.MAP: huMAP3_03602.1, huMAP3_08842.1
Evidence: biological system reconstruction evidence based on inference from background scientific knowledge used in manual assertion (ECO:0005547)
References: PMID 16387653, PMID 22144582